Complex: JAK3-PTK2B complex
Species: Homo sapiens
Database: CORUM
Description: Janus kinase (JAK) is a family of cytoplasmic non-receptor tyrosine kinases that includes four members, namely JAK1, JAK2, JAK3, and TYK2. The JAKs transduce cytokine signaling through the JAK-STAT pathway, which regulates the transcription of several genes involved in inflammatory, immune, and cancer conditions (PMID: 35631587). PYK2 is a downstream mediator of the IL-2 receptor-coupled Jak signaling pathway. The nonreceptor PYK2/PTK2B was found to be activated following IL-2 stimulation in a Jak-dependent manner. A physical association was detected between endogenous PYK2 and JAK3, and a dominant interfering mutant of PYK2 inhibited IL-2-induced cell proliferation without affecting STAT5 activation (PMID: 9512511).
Synonyms: JAK3-PYK2 complex
Functions: cytokine-mediated signaling pathway; activation of Janus kinase activity; protein tyrosine kinase binding
Drugs: The JAK3 inhibitor delgocitinib shows one conventional hydrogen bond with Leu905 and an electrostatic interaction (attractive charge) with Asp967. A high inhibitory activity against JAK3 was found with with peficitinib and tofacitinib (drugs with drug targets JAK1, JAK2, and JAK3 against Rheumatoid arthritis, Psoriatic arthritis, Ulcerative colitis, Juvenile idiopathic arthritis, Ankylosing spondylitis). Ritlecitinib is an irreversible inhibitor of JAK3, which is currently under evaluation in clinical trials in humans. The inhibitory activity of ritlecitinib was mediated by a covalent interaction with Cys909 residue in JAK3 (PMID: 35631587). Lorlatinib impacts focal adhesion signaling and shows polypharmacology in ROS1+ lung cancer by targeting ROS1 and PYK2 (PMID: 37848034).
Cell line: human peripheral T lymphocytes
Purification: coimmunoprecipitation
Reference: PMID 9512511

Subunits (2):
- JAK3 (Janus kinase 3): Tyrosine-protein kinase JAK3
- PTK2B (protein tyrosine kinase 2 beta): Protein-tyrosine kinase 2-beta
